nucleoside-3',5'-bisphosphate 3'-phosphohydrolase
KEGG reaction R11188

Equation
Nucleoside 3',5'-bisphosphate + H2O <=> Nucleoside 5'-phosphate + Orthophosphate

Compounds
H2O (C00001, H2O)
Orthophosphate (C00009, H3PO4)
Nucleoside 5'-phosphate (C01117, C5H10O7PR)
Nucleoside 3',5'-bisphosphate (C21158, C5H11O10P2R)

Substrate-product pairs
Nucleoside 5'-phosphate / Nucleoside 3',5'-bisphosphate (RC00078)

Enzymes
3',5'-nucleoside bisphosphate phosphatase (EC 3.1.3.97)

Orthologs
3',5'-nucleoside bisphosphate phosphatase (K07053): Arabidopsis AT2G13840; E. coli rnm

Cross-references
RHEA: 43535
